MNXR110889: phenylacetone,NADPH:oxygen oxidoreductase

Reaction: H(+) + phenylacetone + O2 + NADPH = benzyl acetate + NADP(+) + H2O
Mass and charge balanced.
Compounds:
- H(+) (MNXM1; mnx:PROTON), H, charge 1, SMILES [H+]
- phenylacetone (MNXM4774; chebi:52052), C9H10O, charge 0, SMILES CC(=O)CC1=CC=CC=C1
- O2 (MNXM735438; chebi:15379), O2, charge 0, SMILES O=O
- NADPH (MNXM738702; chebi:57783), C21H26N7O17P3, charge -4, SMILES NC(=O)C1=CN([C@@H]2O[C@H](COP(=O)([O-])OP(=O)([O-])OC[C@H]3O[C@@H](N4C=NC5=C4N=CN=C5N)[C@H](OP(=O)([O-])[O-])[C@@H]3O)[C@@H](O)[C@H]2O)C=CC1
- benzyl acetate (MNXM3217; chebi:52051), C9H10O2, charge 0, SMILES CC(=O)OCC1=CC=CC=C1
- NADP(+) (MNXM5; chebi:58349), C21H25N7O17P3, charge -3, SMILES NC(=O)C1=CC=C[N+]([C@@H]2O[C@H](COP(=O)([O-])OP(=O)([O-])OC[C@H]3O[C@@H](N4C=NC5=C4N=CN=C5N)[C@H](OP(=O)([O-])[O-])[C@@H]3O)[C@@H](O)[C@H]2O)=C1
- H2O (WATER; mnx:WATER), H2O, charge 0, SMILES [H]O[H]
EC numbers: 1.14.13.92 (phenylacetone monooxygenase)

The same reaction in each source database:
- KEGG R07201 (phenylacetone,NADPH:oxygen oxidoreductase): Phenylacetone + NADPH + H+ + Oxygen <=> Benzyl acetate + NADP+ + H2O
- Rhea 10124: phenylacetone + NADPH + O2 + H(+) = benzyl acetate + NADP(+) + H2O
- SABIO-RK 8069: H+ + NADPH + O2 + Phenylacetone = H2O + NADP+ + Benzyl acetate
- ModelSEED rxn04980 (phenylacetone,NADPH:oxygen oxidoreductase; PAMO; R07201; phenylacetone monooxygenase): NADPH + O2 + H+ + Phenylacetone = H2O + NADP + benzylacetate
